Regulon: Zur regulon
Species: Erwinia carotovora subsp. atroseptica SCRI1043
Database: RegPrecise 3
Biological process: Zinc homeostasis
Effector: Zinc ion, (Zn2+)
Regulator family: FUR
Regulator locus tag: ECA0632
Regulog: Zur - Enterobacteriales
Regulator type: Transcription factor
Regulation mode: repressor
Size: 13 genes in 6 operons
Method: comparative genomics reconstruction; positions are relative to the first gene's start codon

Regulated operons:
- znuC-znuB. Site: TGTTTGTTATATTATAACATTAC at -46 (score 6.4). Genes: znuC (ECA2485): high-affinity zinc ABC transporter, ATP-binding protein; znuB (ECA2486): high-affinity zinc ABC transporter, membrane component.
- znuA. Site: GTAATGTTATAATATAACAAACA at -53 (score 6.3). Genes: znuA (ECA2484): high-affinity zinc ABC transporter, substrate-binding protein.
- rpmE2-rpmJ2. Site: GATATGTTATAACATAACAATTG at -31 (score 6). Genes: rpmE2 (ECA1168): 50S ribosomal protein L31 paralog; rpmJ2 (ECA1167): 50S ribosomal protein L36 paralog.
- znuC2-znuB2-znuA2. Site: GATATGTTATAATATAACAATTA at -123 (score 6.5). Genes: znuC2 (ECA3756): putative zinc ABC transporter, ATP-binding protein; znuB2 (ECA3757): putative zinc ABC transporter, membrane protein; znuA2 (ECA3758): putative zinc ABC transporter, substrate-binding protein.
- ECA3248-ECA3247. Site: ATAATGTTACATTATAACGCTTT at -3 (score 5.7). Genes: ECA3248: ABC-type uncharacterized transport system, periplasmic component; ECA3247: ABC-type uncharacterized transport system, permease component.
- ECA4254-ECA4255-ECA4256. Site: AATTTGGTATGTTATAACATACC at -55 (score 5.4). Genes: ECA4254: predicted zinc-regulated ABC transporter, ATP-binding protein; ECA4255: predicted zinc-regulated ABC transporter, periplasmic-binding protein; ECA4256: predicted zinc-regulated ABC transporter, permease protein.
